Automatic matches of the figure's words to Homo sapiens gene names (unchecked): SMAD3, SMAD7, CMM, NLRP3, MTOR, CTNNB1

Caption: Summary of the related mechanism of treating CKD with CMM. TGF-β/Smad and Wnt/β-catenin signaling pathways are two antifibrotic mechanisms that have been confirmed by a variety of TCM studies. Among them, Smad3 is pathogenic in renal fibrosis but Smad7 plays a protective role by negatively regulating the phosphorylation of Smad2/3 and NF-κB-driven inflammatory response. For the dual functions of Smad4, the therapeutic effect of CMM is to inhibit Smad3-dependent renal fibrosis. Besides, the sustained excessive reaction of abnormal activation of the PI3K/Akt/mTOR signaling pathway can lead to an increase in Col I and FN and ultimately lead to renal fibrosis. In the occurrence of glomerular hyperperfusion, hyperfiltration, and hyperglycemia, it causes oxidative stress and AGE activation, followed by a series of inflammatory reactions. In addition to inhibiting the activation of AGE, the antiinflammatory effect of CMM is also manifested in the inhibition of ROS-ERK1/2 and NF-κB-mediated NLRP3 inflammasomes.
Paper: Traditional Chinese Medicine in the Treatment of Chronic Kidney Diseases: Theories, Applications, and Mechanisms. Yunlai Wang, et al. Front Pharmacol. 2022;13:917975. PMC9340222, F2
Pathway figure: Traditional Chinese Medicine in the Treatment of Chronic Kidney Diseases: Theories, Applications, and Mechanisms
